cadherin 18, type 2
KEGG ortholog K06805
Symbol: CDH18

Pathways
Cadherin signaling (map04519)

Functional classification
KEGG Orthology (KO) > Brite Hierarchies > Protein families: signaling and cellular processes > Cell adhesion molecules
Cell adhesion molecules > Cadherins > Major cadherins

Genes in model organisms
Homo sapiens (human): CDH18
Mus musculus (house mouse): Cdh18
Rattus norvegicus (rat): Cdh18
Danio rerio (zebrafish): 101886358

References
Shibata T et al. Identification of human cadherin-14, a novel neurally specific type II cadherin, by protein interaction cloning. J Biol Chem 272:5236-40 (1997) PMID:9030594
Potter E et al. The cadherin-catenin system: implications for growth and differentiation of endocrine tissues. Endocr Rev 20:207-39 (1999) doi:10.1210/edrv.20.2.0362
